MNXR165789: sucrose synthase

Reaction: sucrose + a ribonucleoside 5'-diphosphate = D-fructose + an NDP-alpha-D-glucose
Not balanced or not checked.
EC numbers: 2.4.1.13 (sucrose synthase)

The same reaction in each source database:
- Rhea 16241: an NDP-alpha-D-glucose + D-fructose = a ribonucleoside 5'-diphosphate + sucrose + H(+)
